BioModels MODEL2403010002: Jallet2024 - Isotopic model of ethanolamine metabolism in E. coli

Publication: doi:10.1101/2024.03.04.583360

Isotopic model of ethanolamine metabolism in E. coli, used for 13C-flux calculations.

Compartments: compartment (size 1)

Species
- EA_c: initial 1
- EA_e: initial 16.4005; fixed
- EA_eut: initial 1
- AAL_eut: initial 1
- NH4_eut: initial 1
- EtOH_eut: initial 1
- AcCoA_eut: initial 1
- NADH_eut: initial 1
- NAD_eut: initial 1
- AcP_eut: initial 1
- NH4_c: initial 1
- EtOH_c: initial 1
- AcP_c_1: initial 0
- GLY_c: initial 1
- GLY_e: initial 33.8283; fixed
- NH4_e: initial 0.303165; fixed
- EtOH_e: initial 0; fixed
- AcP_c_0: initial 1
- Ace_e_1: initial 0.110616; fixed
- Ace_e_0: initial 0.304; fixed
- BIOMASS: initial 0.0166516
- Ace_c_0: initial 1
- Ace_c_1: initial 0

Reactions
1. r1_EA_in: EA_e => EA_c
   rate = compartment * Constant_flux__irreversible(v1)
2. r2_EA_xch: EA_c => EA_eut
   rate = compartment * Constant_flux__irreversible(v2)
3. r3_EutBC: EA_eut => NH4_eut + AAL_eut
   rate = compartment * Constant_flux__irreversible(v3)
4. r4_EutG: AAL_eut + NADH_eut => EtOH_eut + NAD_eut
   rate = compartment * Constant_flux__irreversible(v4)
5. r5_EutE: AAL_eut + NAD_eut => AcCoA_eut + NADH_eut
   rate = compartment * Constant_flux__irreversible(v5)
6. r6_EutD: AcCoA_eut => AcP_eut
   rate = compartment * Constant_flux__irreversible(v6)
7. r7_EutQ_0: AcP_c_0 => Ace_c_0
   modifiers: AcP_c_0, AcP_c_1 (lowers the rate)
   rate = compartment * function_iso(v14_F, AcP_c_0, AcP_c_1)
8. r8_NH4_xch: NH4_eut => NH4_c
   rate = compartment * Constant_flux__irreversible(v8)
9. r9_NH4_out: NH4_c => NH4_e
   rate = compartment * Constant_flux__irreversible(v9)
10. r10_AAL_xch: AAL_eut => (nothing)
   rate = compartment * Constant_flux__irreversible(v10_F)
11. r11_EtOH_xch: EtOH_eut => EtOH_c
   rate = compartment * Constant_flux__irreversible(v11)
12. r12_EtOH_out: EtOH_c => EtOH_e
   rate = compartment * Constant_flux__irreversible(v12)
13. r13_AcP_xch: AcP_eut => AcP_c_1
   rate = compartment * Constant_flux__irreversible(v13)
14. r14_Ace_out_1: Ace_c_1 => Ace_e_1
   modifiers: Ace_c_1, Ace_c_0 (lowers the rate)
   rate = compartment * function_iso(v14_F, Ace_c_1, Ace_c_0)
15. r16_GLY_in: GLY_e => GLY_c
   rate = compartment * Constant_flux__irreversible(v16)
16. r17_glycolysis: GLY_c => AcP_c_0
   rate = compartment * Constant_flux__irreversible(v17_F)
17. r18_GLY_bm: GLY_c => (nothing)
   rate = compartment * Constant_flux__irreversible(v18_F)
18. r15_AcP_bm_0: AcP_c_0 => (nothing)
   modifiers: AcP_c_0, AcP_c_1 (lowers the rate)
   rate = compartment * function_iso(v15_F, AcP_c_0, AcP_c_1)
19. r15_AcP_bm_1: AcP_c_1 => (nothing)
   modifiers: AcP_c_1, AcP_c_0 (lowers the rate)
   rate = compartment * function_iso(v15_F, AcP_c_1, AcP_c_0)
20. r14_Ace_out_0: Ace_c_0 => Ace_e_0
   modifiers: Ace_c_0, Ace_c_1 (lowers the rate)
   rate = compartment * function_iso(v14_F, Ace_c_0, Ace_c_1)
21. r19_growth: BIOMASS => 2 BIOMASS
   rate = compartment * mu * BIOMASS
22. r20_EtOH_evap: EtOH_e => (nothing)
   rate = compartment * k_evap_EtOH * EtOH_e
23. r7_EutQ_1: AcP_c_1 => Ace_c_1
   modifiers: AcP_c_1, AcP_c_0 (lowers the rate)
   rate = compartment * function_iso(v14_F, AcP_c_1, AcP_c_0)
24. r21_NH4_growth: NH4_c => (nothing)
   rate = compartment * Constant_flux__irreversible(v21_F)

Rules and equations
- v16 = ModelValue_16 + ModelValue_17
- v13 = ModelValue_13 + ModelValue_14 - ModelValue_16
- v7 = ModelValue_12
- v6 = ModelValue_6
- v5 = ModelValue_5
- v4 = ModelValue_4
- v3 = ModelValue_3 + ModelValue_4 + ModelValue_9
- v1 = ModelValue_2
- v2 = ModelValue_2
- v8 = ModelValue_2
- v9 = ModelValue_7 - ModelValue_20
- v11 = ModelValue_3
- v12 = ModelValue_3
- d(EA_e)/dt = (-BIOMASS) * r1_EA_in
- d(GLY_e)/dt = (-BIOMASS) * r16_GLY_in
- d(NH4_e)/dt = BIOMASS * r9_NH4_out
- d(EtOH_e)/dt = BIOMASS * r12_EtOH_out
- d(Ace_e_1)/dt = BIOMASS * r14_Ace_out_1
- d(Ace_e_0)/dt = BIOMASS * r14_Ace_out_0

Functions
- Constant_flux__irreversible(v) = v
- function_iso(v, Sx, Sy) = v * Sx / (Sx + Sy)

Parameters
v10_F = 1.74235; v14_F = 1.57246; v15_F = 3.6937; v17_F = 2.48625; v18_F = 11.3312; mu = 0.373291; k_evap_EtOH = 0.0379233; v21_F = 6.23755; ModelValue_9 (Initial for v10_F) = 1.74235; ModelValue_12 (Initial for v13) = 2.77992; ModelValue_13 (Initial for v14_F) = 1.57246; ModelValue_14 (Initial for v15_F) = 3.6937
ModelValue_16 (Initial for v17_F) = 2.48625; ModelValue_17 (Initial for v18_F) = 11.3312; ModelValue_20 (Initial for v21_F) = 6.23755; ModelValue_2 (Initial for v3) = 7.30218; ModelValue_3 (Initial for v4) = 2.77992; ModelValue_4 (Initial for v5) = 2.77992; ModelValue_5 (Initial for v6) = 2.77992; ModelValue_6 (Initial for v7) = 2.77992; ModelValue_7 (Initial for v8) = 7.30218

Initial assignments
- ModelValue_9 = v10_F
- ModelValue_12 = v13
- ModelValue_13 = v14_F
- ModelValue_14 = v15_F
- ModelValue_16 = v17_F
- ModelValue_17 = v18_F
- ModelValue_20 = v21_F
- ModelValue_2 = v3
- ModelValue_3 = v4
- ModelValue_4 = v5
- ModelValue_5 = v6
- ModelValue_6 = v7
- ModelValue_7 = v8